EC 1.1.1.87, homoisocitrate dehydrogenase (SABIO-RK enzyme)
Other names: (1R,2S)-1-hydroxybutane-1,2,4-tricarboxylate:NAD+ oxidoreductase (decarboxylating); 2-hydroxy-3-carboxyadipate dehydrogenase; 3-carboxy-2-hydroxyadipate dehydrogenase; homoisocitric dehydrogenase; (-)-1-hydroxy-1,2,4-butanetricarboxylate:NAD+ oxidoreductase (decarboxylating); 3-carboxy-2-hydroxyadipate:NAD+ oxidoreductase (decarboxylating); HICDH
Class: Oxidoreductases > Acting on the CH-OH group of donors > With NAD(+) or NADP(+) as acceptor

Reactions measured:
- NAD+ + Homoisocitrate <-> NADH + H+ + CO2 + 2-Oxoadipate
- Oxaloglutarate <-> CO2 + 2-Oxoadipate
- NAD+ + Homoisocitrate <-> NADH + H+ + Oxaloglutarate
- NADP+ + Mannitol <-> H+ + NADPH + D-Fructose
- NAD+ + Isocitrate <-> NADH + H+ + CO2 + 2-Oxoglutarate